Regulated entity: IQGAP2
Type: protein
Organism: Homo sapiens
Identifier: Q13576
Protein name: Ras GTPase-activating-like protein IQGAP2

Curated causal relations that act on it:
AKAP11 (A-kinase anchor protein 11) up-regulates the activity of IQGAP2 by binding.
  Evidence (PMID 21776420; Homo sapiens): We show that IQGAP2 is regulated by an interaction with the A-kinase anchoring protein AKAP220. Phosphorylation of IQGAP2 via AKAP220-anchored PKA leads to enhanced Rac binding. Since AKAPs function to direct PKA toward specific substrates, we proposed that the formation of an IQGAP2/AKAP220/PKA ternary complex sharpens the response to cAMP.

PKA (protein family: PRKACA, PRKACG, PRKACB) up-regulates the activity of IQGAP2 by phosphorylation at Thr716 (EYMHRRQtFIDNTDS).
  Evidence (PMID 21776420; Homo sapiens): We show that IQGAP2 is regulated by an interaction with the A-kinase anchoring protein AKAP220. Phosphorylation of IQGAP2 via AKAP220-anchored PKA leads to enhanced Rac binding. Since AKAPs function to direct PKA toward specific substrates, we proposed that the formation of an IQGAP2/AKAP220/PKA ternary complex sharpens the response to cAMP.